seleno-amino acid detoxification and volatilization I

Organism: Arabidopsis thaliana
Source: AraCyc PMN 17

Identifier: PWY-6931
Pathway class: Seleno-Amino Acid Detoxification
Linked pathways: dimethyl selenide -> released as a volatile; L-selenomethionine -> seleno-amino acid biosynthesis (plants); hydrogen selenide -> selenate reduction III
References: PMID 15258164, 15245920, 1260159, 12376649, 15941393, 15012198, 14748935, 19309459, 19800657, 21628258, 10759525, 19656903, 9701603

Summary:
Supporting evidence for this pathway in Arabidopsis thaliana col: This pathway is on the list of Accept-If-Predicted Pathways (AIPP) generated for the COMET project, which includes pathways that are present widely throughout the plant kingdom. The AIPP list contains pathways that are automatically accepted if they are predicted for any plant species database. However, AIPP pathways are not automatically imported into databases if they are not predicted by the Pathologic program. Summary from MetaCyc: General Background Selenium is an essential micronutrient for animals and humans but has not yet been proven to be an essential micronutrient for land plants [PMID 11683552, 16307305]. There is evidence, however, of Chlamydomonas proteins that contains a L-selenocysteine residue suggesting that algal species might also require Se0 [PMID 17105189, 12110581]. The health requirement of Se0 for humans and animals can be met by crops and forage plants that contain selenocompounds. Helianthus annuus among the oilseed crops was shown to be a good source for this micronutrient [PMID 15012198]. In addition, there is evidence that certain seleno-compounds, including L-selenomethionine and Se-methyl-L-selenocysteine, have anti-carcinogenic properties [PMID 14748935]. Despite its importance as a micronutrient, higher concentrations of Se0 are toxic to humans, other animals, and plants largely because transporters and enzymes involved in sulfur and sulfo-compound metabolism can often erroneously substitute Se0 for sulfur and can misincorporate seleno-amino acids into proteins [PMID 21913064, 12753978, 16661781]. In general, plants take up both selenate and selenite from soil. A series of reduction steps converts selenate to selenide / hydrogen selenide and this is assimilated into the seleno-amino acids L-selenocysteine and L-selenomethionine [PMID 19309459]. In Se accumulator plants, these seleno-amino acids may be modified to create storage compounds that are presumably sequestered in the vacuoles. Seasonal weeds like Silene gallica and Avena sterilis along with perennial weeds like Cirsium arvense employ this strategy and accumulate high amounts of Se0 in organic seleno-compounds [PMID 19800657]. Se accumulation can help to protect plants against attacks by prairie dogs, insects, and fungi (see refs in [PMID 21628258]). Other plants, like Arabidopsis thaliana generate seleno-compounds as well, but rather than storing them, they transform them into less toxic volatile compounds such as dimethyl selenide (DMSe) that can then be released from the plants [PMID 10759525]. This process is also called phytovolatilization [PMID 19656903]. While these strategies directly benefit the plants that employ them, they can also be put to use for the phytoremediation of seleniferous soils that contain dangerously high amounts of Se0. Numerous insights into endogenous seleno-compound metabolism in plants have been gained through efforts to engineer plants that show improved selenium phytoremediation abilities [PMID 15005814, 19800657, 19893365, 17445958, 10759525]. About This Pathway To reduce the risk of misincorporating L-selenomethionine into proteins, this compound can be methylated to form the non-coding seleno-amino acid Se-methyl-Se-L-methionine. Some Se hyperaccumulating plants may sequester this compound. Both Se-non-accumulators and accumulators may also further metabolize Se-methyl-Se-L-methionine to produce the volatile dimethyl selenide. This could occur in at least two manners. In the hyperaccumulator Spartina species, this may occur in a four-step process that involves the formation of the intermediate compound 3-dimethylselenopropionaldehyde. However, this intermediate is not likely produced in Arabidopsis and many other plants. Therefore, this one-step variant has been proposed. Formation of dimethyl selenide may be catalyzed by a putative methylmethionine / Se-methyl-Se-methionine hydrolase in Arabidopsis thaliana and other plants, but no such enzyme has been identified or characterized yet, particularly with respect to seleno-compound metabolism [PMID 12376649]. It is also possible that this reaction may happen spontaneously through chemical decomposition, but this would be expected to occur very slowly at physiological pH. Roots may be the primary site of dimethyl selenide production (see citations in [PMID 9701603]).

Reactions in order:
1. S-adenosyl-L-methionine + L-selenomethionine => S-adenosyl-L-homocysteine + Se-methyl-Se-L-methionine (EC 2.1.1.12; RXN-11062)
   enzyme: selenomethionine Se-methyltransferase, encoded by AT5G49810; evidence: PMID 12692340. Note: The enzyme is unique to plants.
2. Se-methyl-Se-L-methionine + H2O => dimethyl selenide + 2-oxobutanoate + ammonium + H+ (EC 4.4.1.11; RXN-11064)
   no enzyme is linked to this step in the database

Genes (1): MMT
